Mediators between teleconnection climate modes (TCMs) and burned area (BA)
Fuels Mediate the Influence of Climate Teleconnections on Wildfires in Dryland Ecosystems. Yuquan Qu, et al. Glob Chang Biol. 2025 Aug 06;31(8). PMC12326949, F5

Mediators between teleconnection climate modes (TCMs) and burned area (BA). (a) Fractions of pathway contributions of a TCM on BA through mediators. The fractions for each hot spot and TCM were calculated by dividing the sum pathway contribution through each mediator by the total pathway contribution through all mediators. The mediator with the highest contribution fraction was labeled in the center. In each hot spot, the fractions from the first dominant (1st), second dominant (2nd), and third dominant (3rd) TCM, as well as all TCMs (All), are shown according to Figure 2c. (b) The regional mean vapor pressure deficit (VPD) and enhanced vegetation index (EVI) of the hot spot, indicating weather and fuel conditions, respectively. The nodes show the average values, and the error bars show the standard deviations
